MNXR179804: R_R04242_c

Reaction: 3 tetrahydrofolyl-poly(glutamic acid) macromolecule = 3 (6S)-5,6,7,8-tetrahydrofolate + Poly-L-glutamate
Not balanced or not checked.
Compounds:
- tetrahydrofolyl-poly(glutamic acid) macromolecule (MNXM1103840; chebi:28624), C24H30N8O9, charge 0, SMILES NC1=NC2=C(NC(CNC3=CC=C(C(=O)NC(CCC(=O)NC(CCC(=O)O)C(=O)O)C(=O)O)C=C3)CN2)C(=O)N1
- (6S)-5,6,7,8-tetrahydrofolate (MNXM1103936; chebi:57453), C19H21N7O6, charge -2, SMILES NC1=NC2=C(N[C@@H](CNC3=CC=C(C(=O)N[C@@H](CCC(=O)[O-])C(=O)[O-])C=C3)CN2)C(=O)N1
- Poly-L-glutamate (MNXM21045; seedM:cpd12797), C20H23N3O12*2, charge -4, SMILES [*]C(=O)CC[C@H](NC(=O)CC[C@H](NC(=O)CC[C@H](NC(=O)CC[C@H]([*])C(=O)[O-])C(=O)[O-])C(=O)[O-])C(=O)[O-]

The same reaction in each source database:
- ModelSEED rxn31447 (R_R04242_c): 2 H+ + 3 THF-L-glutamate = 3 Tetrahydrofolate + Poly-L-glutamate
